MNXR159291: 2-lysophosphatidylcholine O-acyl transferase (14:0/20:4(8Z,11Z,14Z,17Z))

Reaction: 1-14:0-2-lysophosphatidylcholine + (8Z,11Z,14Z,17Z)-eicosatetraenoyl-CoA = Phosphatidylcholine(14:0/20:4(8Z,11Z,14Z,17Z)) + CoA
Not balanced or not checked.
Compounds:
- 1-14:0-2-lysophosphatidylcholine (MNXM1091648; biggM:1agpc140)
- (8Z,11Z,14Z,17Z)-eicosatetraenoyl-CoA (MNXM1092947; biggM:eicos8111417coa)
- Phosphatidylcholine(14:0/20:4(8Z,11Z,14Z,17Z)) (MNXM1093711; biggM:pc140203n3)
- CoA (MNXM727276; chebi:57287), C21H32N7O16P3S, charge -4, SMILES CC(C)(COP(=O)([O-])OP(=O)([O-])OC[C@H]1O[C@@H](N2C=NC3=C2N=CN=C3N)[C@H](O)[C@@H]1OP(=O)([O-])[O-])[C@@H](O)C(=O)NCCC(=O)NCCS

The same reaction in each source database:
- BiGG LPCAT_MYRS_ETA_sn2_c (2-lysophosphatidylcholine O-acyl transferase (14:0/20:4(8Z,11Z,14Z,17Z))): Coenzyme A + Phosphatidylcholine(14:0/20:4(8Z,11Z,14Z,17Z)) = 1-14:0-2-lysophosphatidylcholine + (8Z,11Z,14Z,17Z)-eicosatetraenoyl-CoA
